Olfr965 (MGI:MGI:3030799)
GO-CAM causal activity model. Organism: Mus musculus.

Annotated activities:
- Or8g52 acts causally upstream of or within sensory perception of smell [sequence alignment: PMID 14611657]
- Or8g52 acts causally upstream of or within G protein-coupled receptor signaling pathway [sequence alignment: PMID 14611657]
- Or8g52 has olfactory receptor activity [sequence alignment: PMID 14611657]
Other statements:
- Or8g52 (located in membrane) [sequence alignment: PMID 14611657]